PGR-UBE3A complex
Homo sapiens, CORUM

UBE3A (E6-AP) possesses two separable independent functions, as both a coactivator of nuclear hormone receptors and as ubiquitin-protein ligase.

Synonyms: PGR-E6AP complex
Functions: nucleus; positive regulation of DNA-templated transcription; cellular response to progesterone stimulus
Drugs: Using luciferase reporter gene experiments in HeLa cells, it was shown that progesterone increases the activity of the PGR-UBE3A complex (PMID: 9891052). In the presence of the antihormone compound mifepristone (RU486), formation of the complex is inhibited.
Cell line: HeLa cells
Purification: two hybrid; gst pull down
Reference: PMID 9891052

Subunits (2):
- PGR (progesterone receptor): Progesterone receptor
- UBE3A (ubiquitin protein ligase E3A): Ubiquitin-protein ligase E3A
